Organism: Brucella abortus biovar 1 (strain 9-941)

Sub-pathway: nicotinate D-ribonucleotide from nicotinate
Step 1 of 1: Nicotinate phosphoribosyltransferase, gene pncB (BruAb1_0109), UniProt Q57FQ9, EC 6.3.4.21
  5-phospho-alpha-D-ribose 1-diphosphate + nicotinate + ATP + H2O = nicotinate beta-D-ribonucleotide + ADP + phosphate + diphosphate [RHEA:36163]
  Function: Catalyzes the synthesis of beta-nicotinate D-ribonucleotide from nicotinate and 5-phospho-D-ribose 1-phosphate at the expense of ATP.
  Evidence for the pathway: by sequence model

Sub-pathway: deamido-NAD(+) from nicotinate D-ribonucleotide
Step 1 of 1: Probable nicotinate-nucleotide adenylyltransferase, gene nadD (BruAb1_1821), UniProt Q57B48, EC 2.7.7.18
  nicotinate beta-D-ribonucleotide + ATP + H(+) = deamido-NAD(+) + diphosphate [RHEA:22860]
  Evidence for the pathway: by sequence model

Pathway: NAD(+) biosynthesis (cofactor biosynthesis) in Brucella abortus biovar 1 (strain 9-941).
